MNXR158941: 4-hydroxythreonine-4-phosphate dehydrogenase

Reaction: NADH + 2-amino-3-phosphonopropanoic acid = 4-(phosphooxy)-L-threonine + NAD(+)
Not balanced or not checked.
Compounds:
- NADH (MNXM10; chebi:57945), C21H27N7O14P2, charge -2, SMILES NC(=O)C1=CN([C@@H]2O[C@H](COP(=O)([O-])OP(=O)([O-])OC[C@H]3O[C@@H](N4C=NC5=C4N=CN=C5N)[C@H](O)[C@@H]3O)[C@@H](O)[C@H]2O)C=CC1
- 2-amino-3-phosphonopropanoic acid (MNXM5455; chebi:28388), C3H8NO5P, charge 0, SMILES NC(CP(=O)(O)O)C(=O)O
- 4-(phosphooxy)-L-threonine (MNXM759; chebi:58452), C4H8NO7P, charge -2, SMILES [NH3+][C@H](C(=O)[O-])[C@H](O)COP(=O)([O-])[O-]
- NAD(+) (MNXM8; chebi:57540), C21H26N7O14P2, charge -1, SMILES NC(=O)C1=CC=C[N+]([C@@H]2O[C@H](COP(=O)([O-])OP(=O)([O-])OC[C@H]3O[C@@H](N4C=NC5=C4N=CN=C5N)[C@H](O)[C@@H]3O)[C@@H](O)[C@H]2O)=C1

The same reaction in each source database:
- BiGG HTHRPDH (4-hydroxythreonine-4-phosphate dehydrogenase): H+ + Nicotinamide adenine dinucleotide - reduced + 2-Amino-3-phosphonopropanoate = Nicotinamide adenine dinucleotide + O-Phospho-4-hydroxy-L-threonine
